Pathway figure: Ras/Raf/MEK/ERK Pathway and Potential Sites of Therapeutic Intervention with Small Molecule Membrane-Permeable Inhibitors
Paper: Roles of the Raf/MEK/ERK and PI3K/PTEN/Akt/mTOR pathways in controlling growth and sensitivity to therapy-implications for cancer and aging. Linda S. Steelman, et al. Aging (Albany NY). 2011 Mar;3(3):192-222. PMC3091517, F1
Automatic matches of the figure's words to Homo sapiens gene names (unchecked): GRB2, EIF4E, RPS6, EIF4B
Automatic matches of the figure's words to Mus musculus gene names (unchecked): Grb2, ras, Eif4e, Rps6, Eif4b

Caption: The Ras/Raf/MEK/ERK pathway is regulated by Ras (indicated in green ovals), as well as various upstream growth factor receptors (indicated in purple) and non-receptor kinases. Sites where various small molecule inhibitors suppress this pathway are indicated by red octagons. The downstream transcription factors regulated by this pathway are indicated in purple diamond shaped outlines. The Ras/Raf/MEK/ERK pathway also interacts with key proteins involved in protein translation (indicated in green ovals). The Ras/Raf/MEK/ERK pathway aids in the assembly of the protein translation complex responsible for the translation of “weak” mRNAs (indicated in a red line folding over on itself) important in the prevention of apoptosis. This drawing depicts a relative common, yet frequently overlooked phenomenon in human cancer, autocrine transformation. GF = growth factor, GFR = growth factor receptor.
